Curated chemical-gene interactions, Comparative Toxicogenomics Database
Organism: Mus musculus

The compound results in increased expression of mRNA:
- Acat2, Ccnd3, Cplx2, Ctnna1, Dbi, Ezh2, Idh3g, Igfbp6, Kif1a, Lsm10, Mapre2, Mgat1, Ncdn, Pafah1b2, Pfn2, Pkm, Prkcz, Psmd12, Stmn2, Tle5, Tnfrsf23, Ufd1, Ulk1, Usp21, Usp5, Vamp4, Zic4 (PMID 17107856)

Compound: methylazoxymethanol (MeSH C030667)
